EC 6.2.1.4: succinate--CoA ligase (GDP-forming)

Other names: succinyl-CoA synthetase (GDP-forming)
Class: Ligases (EC 6.-.-.-) > Forming carbon-sulfur bonds (EC 6.2.-.-) > Acid--thiol ligases (EC 6.2.1.-)
Reaction catalysed:
- GTP + succinate + CoA = succinyl-CoA + GDP + phosphate
Rhea reactions: GTP + succinate + CoA = succinyl-CoA + GDP + phosphate (RHEA:22120); itaconate + GTP + CoA = itaconyl-CoA + GDP + phosphate (RHEA:86307)
Comments:
- Itaconate can act instead of succinate, and ITP instead of GTP.
Cofactors recorded on its proteins: Mg(2+) (8)
Pathways recorded on its proteins:
- Carbohydrate metabolism; tricarboxylic acid cycle; succinate from succinyl-CoA (ligase route) (18)

Swiss-Prot proteins (18 in 10 organisms):
- Bos taurus (Bovine): SUCLG1 (Q58DR8), SUCLG2 (Q3MHX5)
- Caenorhabditis elegans: sucl-1 (P53596), sucg-1 (P53589)
- Columba livia (Rock dove): SUCLG1 (Q9YGD2), SUCLG2 (Q9YI36)
- Dictyostelium discoideum (Social amoeba): scsA (P36967), scsB (Q869S7)
- Drosophila melanogaster (Fruit fly): Scsalpha1 (Q94522)
- Homo sapiens (Human): SUCLG1 (P53597), SUCLG2 (Q96I99)
- Mus musculus (Mouse): Suclg1 (Q9WUM5), Suclg2 (Q9Z2I8)
- Rattus norvegicus (Rat): Suclg1 (P13086)
- Sus scrofa (Pig): SUCLG1 (O19069), SUCLG2 (P53590)
- Thermus thermophilus: sucC (P25126), sucD (P09143)
